MNXR118390: reaction in the MetaNetX namespace

Reaction: S-adenosyl-L-homocysteine + H(+) + patuletin = S-adenosyl-L-methionine + quercetagetin
Mass and charge balanced.
Compounds:
- S-adenosyl-L-homocysteine (MNXM1102167; chebi:57856), C14H20N6O5S, charge 0, SMILES NC1=NC=NC2=C1N=CN2[C@@H]1O[C@H](CSCC[C@H]([NH3+])C(=O)[O-])[C@@H](O)[C@H]1O
- H(+) (MNXM1; mnx:PROTON), H, charge 1, SMILES [H+]
- patuletin (MNXM95527; chebi:75164), C16H12O8, charge 0, SMILES COC1=C(O)C2=C(C=C1O)OC(C1=CC=C(O)C(O)=C1)=C(O)C2=O
- S-adenosyl-L-methionine (MNXM1363767; chebi:59789), C15H23N6O5S, charge 1, SMILES C[S+](CC[C@H]([NH3+])C(=O)[O-])C[C@H]1O[C@@H](N2C=NC3=C2N=CN=C3N)[C@H](O)[C@@H]1O
- quercetagetin (MNXM95685; chebi:8695), C15H10O8, charge 0, SMILES O=C1C(O)=C(C2=CC(O)=C(O)C=C2)OC2=C1C(O)=C(O)C(O)=C2
EC numbers: 2.1.1

The same reaction in each source database:
- MetaCyc RXN-13900: S-adenosyl-L-methionine + quercetagetin => patuletin + S-adenosyl-L-homocysteine + H+
- ModelSEED rxn44128: S-Adenosyl-L-methionine + Quercetagetin = S-Adenosyl-homocysteine + H+ + Patuletin
